Reaction: Phosphatidylethanolamine + G00140 <=> 1,2-Diacyl-sn-glycerol + G00141
KEGG reaction R05923

Equation
Phosphatidylethanolamine + G00140 <=> 1,2-Diacyl-sn-glycerol + G00141

Compounds
* Phosphatidylethanolamine (C00350, C7H12NO8PR2)
* 1,2-Diacyl-sn-glycerol (C00641, C5H6O5R2)

Substrate-product pairs
* Phosphatidylethanolamine / 1,2-Diacyl-sn-glycerol (RC00017)

Pathways
* Glycosylphosphatidylinositol (GPI)-anchor biosynthesis (map00563)
* Metabolic pathways (map01100)

Enzymes
* (EC 2.7.-.-)

Orthologs
* GPI ethanolamine phosphate transferase 2/3 subunit F (PIGF, K05287): human PIGF; budding yeast GPI11; Arabidopsis AT1G16040
* GPI ethanolamine phosphate transferase 3 subunit O (PIGO, K05288): human PIGO; budding yeast GPI13; Arabidopsis AT5G17250
